F8WCM8
Organism: Homo sapiens

Ligands in cell-cell communication lists:
1. B4DXG7: listed by OmniPath ligrecextra
2. EFNA1 (Ephrin-A1): listed by OmniPath ligrecextra
3. EFNA3 (Ephrin-A3): listed by OmniPath ligrecextra
4. EFNA5 (Ephrin-A5): listed by OmniPath ligrecextra
5. EFNB1 (Ephrin-B1): listed by OmniPath ligrecextra; PMID 11713248
6. EFNB2 (Ephrin-B2): listed by OmniPath ligrecextra; PMID 10648835
7. EFNB3 (Ephrin-B3): listed by OmniPath ligrecextra